ursocholate + NADP(+) = 3alpha,12alpha-dihydroxy-7-oxo-5beta-cholanate + NADPH + H(+)
Rhea reaction RHEA:53856

Left side:
- ursocholate: CHEBI:137880; formula C24H39O5, charge -1; SMILES C[C@H](CCC(=O)[O-])[C@H]1CC[C@H]2[C@@H]3[C@@H](O)C[C@@H]4C[C@H](O)CC[C@]4(C)[C@H]3C[C@H](O)[C@]12C
- NADP(+) [NADP(3−)]: CHEBI:58349; formula C21H25N7O17P3, charge -3; SMILES NC(=O)c1ccc[n+]([C@@H]2O[C@H](COP(=O)([O-])OP(=O)([O-])OC[C@H]3O[C@@H](n4cnc5c(N)ncnc54)[C@H](OP(=O)([O-])[O-])[C@@H]3O)[C@@H](O)[C@H]2O)c1
Right side:
- 3alpha,12alpha-dihydroxy-7-oxo-5beta-cholanate [3α,12α-dihydroxy-7-oxo-5β-cholanate]: CHEBI:11893; formula C24H37O5, charge -1; SMILES C[C@H](CCC(=O)[O-])[C@H]1CC[C@H]2[C@@H]3C(=O)C[C@@H]4C[C@H](O)CC[C@]4(C)[C@H]3C[C@H](O)[C@]12C
- NADPH [NADPH(4−)]: CHEBI:57783; formula C21H26N7O17P3, charge -4; SMILES NC(=O)C1=CN([C@@H]2O[C@H](COP(=O)([O-])OP(=O)([O-])OC[C@H]3O[C@@H](n4cnc5c(N)ncnc54)[C@H](OP(=O)([O-])[O-])[C@@H]3O)[C@@H](O)[C@H]2O)C=CC1
- H(+) [hydron]: CHEBI:15378; formula H, charge 1; SMILES [H+]
Reaction SMILES (left to right): [H][C@@]12C[C@H](O)CC[C@]1(C)[C@@]1([H])C[C@H](O)[C@@]3(C)[C@@]([H])(CC[C@]3([H])[C@H](C)CCC(=O)[O-])[C@]1([H])[C@@H](O)C2.NC(=O)C1=CC=C[N+]([C@@H]2O[C@H](COP(=O)([O-])OP(=O)([O-])OC[C@H]3O[C@@H](N4C=NC5=C4N=CN=C5N)[C@H](OP(=O)([O-])[O-])[C@@H]3O)[C@@H](O)[C@H]2O)=C1>>[H][C@]12CC(=O)[C@@]3([H])[C@]4([H])CC[C@]([H])([C@H](C)CCC(=O)[O-])[C@@]4(C)[C@@H](O)C[C@]3([H])[C@@]1(C)CC[C@@H](O)C2.NC(=O)C1=CN([C@@H]2O[C@H](COP(=O)([O-])OP(=O)([O-])OC[C@H]3O[C@@H](N4C=NC5=C4N=CN=C5N)[C@H](OP(=O)([O-])[O-])[C@@H]3O)[C@@H](O)[C@H]2O)C=CC1.[H+]
Status: approved, chemically balanced.

Enzymes curated in Swiss-Prot (2 proteins, 2 organisms):
- Clostridium sardiniense (Clostridium absonum): hdhb, 7beta-hydroxysteroid dehydrogenase (G9FRD6; physiological direction right-to-left; experimental; PMID:22198717)
- Collinsella aerofaciens (strain ATCC 25986 / DSM 3979 / JCM 10188 / KCTC 3647 / NCTC 11838 / VPI 1003): COLAER_02088, 7beta-hydroxysteroid dehydrogenase (A4ECA9; experimental; PMID:27006087)

Literature: PMID:22198717
